HCM1 (SGD:S000000661)
Organism: Saccharomyces cerevisiae S288C
Type: Gene Ontology causal activity model

Annotated activities:
- HCM1 has DNA-binding transcription factor activity; input SPC34 [PMID 16912276]
- HCM1 has DNA-binding transcription factor activity; input FKH2 [PMID 16912276]
- HCM1 has DNA-binding transcription factor activity; input NDD1 [PMID 16912276]
- HCM1 has DNA-binding transcription factor activity; input DSN1 [PMID 16912276]
- HCM1 has DNA-binding transcription factor activity; input FKH1 [PMID 16912276]
- HCM1 has DNA-binding transcription factor activity; input CIN8 [PMID 16912276]
- HCM1 has DNA-binding transcription factor activity; input YHP1 [PMID 16912276]
- HCM1 has DNA-binding transcription factor activity; input WHI5 [PMID 16912276]
- HCM1 acts in mitochondrion organization [PMID 20847055]
- HCM1 acts in cellular response to oxidative stress [PMID 20847055]
- HCM1 acts in positive regulation of transcription by RNA polymerase II [PMID 8441413]
- HCM1 acts in spindle pole body organization [PMID 9920414]
- HCM1 has sequence-specific DNA binding [PMID 19111667]
Other statements:
- HCM1 (located in chromatin) [PMID 12464632]
- HCM1 (located in cytoplasm) [PMID 20847055]
- HCM1 (located in nucleus) [PMID 20847055]